Pathway figure: Therapeutic Targeting of Notch Signaling: From Cancer to Inflammatory Disorders
Paper: Therapeutic Targeting of Notch Signaling: From Cancer to Inflammatory Disorders. Frederick Allen, et al. Front Cell Dev Biol. 2021;9:649205. PMC8194077, F1
Automatic matches of the figure's words to Homo sapiens gene names (unchecked): JAG1, JAG2, DLL1, DLL4
Automatic matches of the figure's words to Mus musculus gene names (unchecked): Notch3, Notch4, Jag1, Jag2, Dll1, Notch1, Dll4

Caption: Overview of the Notch signaling pathway. The Notch signaling pathway operates between four cell surface Notch receptors (Notch1-4) and four agonistic Notch ligands from the Jagged (Jag1, Jag2) and Delta-like families (Dll1, Dll4). Mechanisms of Notch activation and canonical signaling are depicted along the following steps: (1) A furin-like protease cleaves the Notch receptor into a transmembrane heterodimer during its transit to cell surface through the Golgi complex (S1 site); (2) Ligand-receptor binding generates a physical force onto the extracellular domain of the Notch receptor, allowing ADAM10-mediated proteolysis at the S2 site which is normally hidden within a “negative regulatory region” of the receptor; (3) ADAM10 generates a membrane-bound intermediate that becomes rapidly sensitive to intramembrane proteolysis by the γ-secretase complex (S3 site). As a result, intracellular Notch (ICN) is released into the cytoplasm and translocates into the nucleus. (4) ICN binds with the DNA-binding protein RBP-Jκ (also known as CSL); (5) ICN and RBP-Jκ recruit a member of the Mastermind-like (MAML) family of transcriptional coactivators via the N-terminal MAML alpha-helical domain; (6) In turn, MAML proteins recruit other transcriptional co-activators (CoA) and p300, respectively, to enhance transcription of Notch target genes.
